perfluorohexanoic acid
Oncorhynchus mykiss, Comparative Toxicogenomics Database, MeSH C479228

Perfluorohexanoic acid binds to protein:
- ER (PMID 21163906)
